EC 3.2.1.14: chitinase (BRENDA) (part 16 of 18)
Reaction: Random hydrolysis of N-acetyl-beta-D-glucosaminide (1->4)-beta-linkages in chitin and chitodextrins

Patil, N.; Waghmare, S.; Jadhav, J. Purification and characterization of an extracellular antifungal chitinase from Penicillium ochrochloron MTCC 517 and its application in protoplast formation (2013), Process Biochem., 48, 176-183.
Organisms: Penicillium ochrochloron, Penicillium ochrochloron MTCC 517
Substrates and products: 4-nitrophenyl N-acetyl-beta-D-glucosamine + H2O -> 4-nitrophenol + N-acetyl-beta-D-glucosamine [Penicillium ochrochloron]; ball-milled chitin + H2O -> ? [Penicillium ochrochloron]; chitosan + H2O -> ? (low activity) [Penicillium ochrochloron, Penicillium ochrochloron MTCC 517]; chitotriose + H2O -> ? [Penicillium ochrochloron, Penicillium ochrochloron MTCC 517]; colloidal chitin + H2O -> N-acetyl-beta-D-glucosamine + ? (best substrate; product: the main product after hydrolysis of colloidal chitin) [Penicillium ochrochloron]; glycol chitin + H2O -> ? (low activity) [Penicillium ochrochloron, Penicillium ochrochloron MTCC 517]; glycol chitosan + H2O -> ? (very low activity) [Penicillium ochrochloron, Penicillium ochrochloron MTCC 517]; exoenzyme, no activity with cellulose and carboxymethyl cellulose [Penicillium ochrochloron, Penicillium ochrochloron MTCC 517]; N,N'-diacetylchitobiose + H2O -> 2 acetyl-D-glucosamine (high activity) [Penicillium ochrochloron]
Metals and ions: no effect on enzyme activity by Ca2+ and Mg2+ at 5-10 mM [Penicillium ochrochloron]
Inhibitors (-): Co2+ (13% inhibition at 10 mM, no effect at 5 mM) [Penicillium ochrochloron]; Hg2+ (complete inhibition) [Penicillium ochrochloron]; K+ (complete inhibition) [Penicillium ochrochloron]; NH4+ (complete inhibition) [Penicillium ochrochloron]; Zn2+ (80% inhibition at 5 mM, complete inhibition at 10 mM; complete inhibition) [Penicillium ochrochloron]
KM: 1.3 mg/ml at pH 7.0, 40°C, with colloidal chitin [Penicillium ochrochloron]
kcat: 2.37 s-1 for colloidal chitin (pH 7.0, 40°C) [Penicillium ochrochloron]
Specific activity: 2360 µmol/min/mg (purified enzyme, pH 7.0, 40°C, substrate colloidal chitin) [Penicillium ochrochloron]
Localisation: extracellular [Penicillium ochrochloron]
Subunits: x * 64000, SDS-PAGE [Penicillium ochrochloron]
Molecular weight: 64000 Da (x * 64000, SDS-PAGE) [Penicillium ochrochloron]
pH optimum: 7 [Penicillium ochrochloron]
Temperature optimum: 40 °C [Penicillium ochrochloron]
Temperature range: 10-60 °C (over 60% of maximal activity within this range, 20% at 60, profile overview) [Penicillium ochrochloron]
Thermal stability: 20-50 °C (purified enzyme, pH 7.0, over 50% activity remaining) [Penicillium ochrochloron]
Purification: native extracellular enzyme 6.92fold by organic solvent precipitation and anion exchange chromatography [Penicillium ochrochloron]

Nguyen, H.; Nguyen, T.; Nguyen, T.; Peterbauer, C.; Mathiesen, G.; Haltrich, D. Chitinase from Bacillus licheniformis DSM13: expression in Lactobacillus plantarum WCFS1 and biochemical characterisation (2012), Protein Expr. Purif., 81, 166-174.
Organisms: Bacillus licheniformis, Bacillus licheniformis DSM 13
Protein: chi (A5A699) (gene CHI) [Bacillus licheniformis, Bacillus licheniformis DSM 13]
Substrates and products: chitin + H2O -> ? (from crab shells) [Bacillus licheniformis, Bacillus licheniformis DSM 13]; chitosan + H2O -> ? [Bacillus licheniformis, Bacillus licheniformis DSM 13]; N,N'-diacetylchitobiose + H2O -> deacetylated chitooligosaccharides + acetate [Bacillus licheniformis, Bacillus licheniformis DSM 13]
Function: evolution (the enzyme belongs to the glycosyl hydrolase family GH18) [Bacillus licheniformis]
Subunits: monomer (1 * 65000, recombinant His-tagged enzyme, SDS-PAGE) [Bacillus licheniformis]
Molecular weight: 65000 Da (1 * 65000, recombinant His-tagged enzyme, SDS-PAGE) [Bacillus licheniformis]; 66500 Da (recombinant His-tagged enzyme, gel filtration) [Bacillus licheniformis]
pH optimum: 7.5 (recombinant His-tagged enzyme) [Bacillus licheniformis]
Temperature optimum: 50 °C (recombinant His-tagged enzyme) [Bacillus licheniformis]
pH stability: 5-10 (purified recombinant enzyme, stable at, over 80% activity remaining) [Bacillus licheniformis]
Thermal stability: 37 °C (purified recombinant enzyme, half-life is 20 days) [Bacillus licheniformis]; 50 °C (purified recombinant enzyme, half-life is 8.4 days) [Bacillus licheniformis]
Cloning: gene chi, cloning in Escherichia coli strain NEB 5alpha, recombinant expression of His-tagged enzyme in Lactobacillus plantarum strain WCFS1 using inducible lactobacillal expression vectors pSIP403 and pSIP409, derived from the sakacin-P operon of Lactobacillus sakei [Bacillus licheniformis]
Purification: recombinant His-tagged enzyme from Lactobacillus plantarum strain WCFS1 by immobilized metal affinity chromatography [Bacillus licheniformis]

Chaudet, M.M.; Naumann, T.A.; Price, N.P.; Rose, D.R. Crystallographic structure of ChitA, a glycoside hydrolase family 19, plant class IV chitinase from Zea mays (2014), Protein Sci., 23, 586-593.
Organisms: Zea mays, Zea mays LH82
Protein: CHIA (P29022) (gene CHIA) [Zea mays, Zea mays LH82]
Natural substrates and products: chitin + H2O -> ? [Zea mays, Zea mays LH82]
Substrates and products: enzyme activity on the modified chitopentaose substrate GlcN-GlcNAc4, which contains a non-acetylated glucosamine residue at the nonreducing end, and on the modified chitotetraose substrate TMG-chitotriomycin-pMP, which contains a N-trimethylamino glucosamine (TMG) residue at the non-reducing end, and a p-methyoxyphenyl protecting group at the anomeric position, cleavage product is TMG-GlcNAc2, MALDI-TOF mass spectrometry, overview [Zea mays, Zea mays LH82]; p-methoxyphenyl TMG-chitotriomycin + H2O -> ? (a synthetic compound and an enzyme inhibitor specific for insect and fungal b-N-acetylglucosaminidases) [Zea mays, Zea mays LH82]
Function: evolution (the enzyme is a glycoside hydrolase family 19 plant class IV chitinase. Family GH19 chitinases operate by an inverting glycoside mechanism. Comparison of the crystal structure of this plant class IV chitinase with structures from larger class I and II enzymes suggest that class IV chitinases have evolved to accommodate shorter substrates) [Zea mays]; key roles for Glu62, Arg177, and Glu165 in hydrolysis, and for Ser103 and Tyr106 in substrate binding. Glu62 is directly involved in catalysis, while the hevein-like domain is not needed for enzyme activity. Proton donor and general base are Glu62 and Glu71, respectively. The catalytic triad highly conserved in GH19 chitinases, is composed of Glu62, Arg177, and Glu165 [Zea mays]; physiological function (the enzyme has in vitro antifungal activity in healthy maize seeds) [Zea mays]
Source tissue: seed [Zea mays]
Variants: E62Q (site-directed mutagenesis of wild-type enzyme and mutant ChitA DELTAN, the mutation abolishes the chitinase activity of both full-length and truncated proteins without disrupting substrate binding) [Zea mays]; construction of a truncated enzyme mutant, ChitA DELTAN, which lacks the hevein-like domain. The mutant enzyme activity is comparable to the wild-type full-length enzyme [Zea mays]
Subunits: x * 28000 [Zea mays]
Molecular weight: 28000 Da (x * 28000) [Zea mays]
pH optimum: 5 (assay at) [Zea mays]
Temperature optimum: 37 °C (assay at) [Zea mays]
Crystal structure: purified recombinant wild-type and mutant E64Q enzymes, sitting drop vapour diffusion method, mixing of 26 mg/ml protein in sodium acetate buffer, pH 5.2, with reservoir solution, X-ray diffraction structure determination and analysis [Zea mays]
Cloning: gene chiA, cloning of wild-type and mutant enzymes in Escherichia coli strain DH5alpha, heterologous expression in Pichia pastoris strain X-33 [Zea mays]
Purification: recombinant wild-type and mutant enzymes from Pichia pastoris strain X-33 by ammonium sulfate fractionation, cation exchange chromatography, and dialysis [Zea mays]
Names used: ChitA [Zea mays]; class IV chitinase [Zea mays]

Ueda, J.; Kurosawa, N. Characterization of an extracellular thermophilic chitinase from Paenibacillus thermoaerophilus strain TC22-2b isolated from compost (2015), World J. Microbiol. Biotechnol., 31, 135-143.
Organisms: Paenibacillus thermoaerophilus, Paenibacillus thermoaerophilus TC22-2b
Protein: isolated from compost (55°C) in Japan [Paenibacillus thermoaerophilus, Paenibacillus thermoaerophilus TC22-2b]
Substrates and products: 4-nitrophenyl N,N'-diacetyl-beta-D-chitobioside + H2O -> 4-nitrophenol + N,N'-diacetyl-beta-D-chitobiose [Paenibacillus thermoaerophilus, Paenibacillus thermoaerophilus TC22-2b]; colloidal chitin + H2O -> N,N'-diacetylchitobiose + N,N',N''-triacetylchitotriose + N,N',N'',N'''-tetraacetylchitotetraose (prepared from commercial chitin) [Paenibacillus thermoaerophilus, Paenibacillus thermoaerophilus TC22-2b]; the chitinase digests N-acetyl-chitooligosaccharides in an endo manner. N-acetylglucosamine dimers are not degraded by the enzyme [Paenibacillus thermoaerophilus, Paenibacillus thermoaerophilus TC22-2b]
KM: 1.4 mM for 4-nitrophenyl N,N'-diacetyl-beta-D-chitobioside (pH 7.0, 60°C) [Paenibacillus thermoaerophilus]
kcat: 9.6 s-1 for 4-nitrophenyl N,N'-diacetyl-beta-D-chitobioside (pH 7.0, 60°C) [Paenibacillus thermoaerophilus]
Specific activity: 1.32 µmol/min/mg (purified enzyme, substrate 4-nitrophenyl N,N'-diacetyl-beta-D-chitobioside, pH 7.0, 50°C) [Paenibacillus thermoaerophilus]
Localisation: extracellular [Paenibacillus thermoaerophilus]
Subunits: x * 48000, SDS-PAGE [Paenibacillus thermoaerophilus]
Molecular weight: 48000 Da (x * 48000, SDS-PAGE) [Paenibacillus thermoaerophilus]
pH optimum: 4 [Paenibacillus thermoaerophilus]
pH range: 4-7 (50% of maximal activity within this range) [Paenibacillus thermoaerophilus]
Temperature optimum: 60 °C [Paenibacillus thermoaerophilus]
Temperature range: 30-70 °C (activity range) [Paenibacillus thermoaerophilus]
pH stability: 3 (purified enzyme, 30°C, 40% activity remaining after 2 h) [Paenibacillus thermoaerophilus]; 4-10 (purified enzyme, 30°C, 80% activity remaining after 2 h) [Paenibacillus thermoaerophilus]
Thermal stability: 50 °C (the purified chitinase retains 68% of its initial activity after 2 h at 50°C) [Paenibacillus thermoaerophilus]
Purification: native extracellular enzyme 4.5fold from cell culture medium by ammonium sulfate fractionation, colloidal chitin adsorption, and ion exchange chromatography [Paenibacillus thermoaerophilus]
Application: synthesis (the thermophilic chitinase may prove useful for industrial applications in chitooligosaccharide production from chitin) [Paenibacillus thermoaerophilus]

Hamre, A.G.; Eide, K.B.; Wold, H.H.; Sorlie, M. Activation of enzymatic chitin degradation by a lytic polysaccharide monooxygenase (2015), Carbohydr. Res., 407, 166-169.
Organisms: Serratia marcescens
Protein: chiA (P07254), chiB (Q54276)
Substrates and products: beta-chitin + H2O -> ? (substrate 3 micrometer beta-chitin)
kcat: 1.7 s-1 for beta-chitin (pH 8.0, 37°C); 2.2 s-1 for beta-chitin (pH 6.1, 37°C); 9.2 s-1 for beta-chitin (presence of lytic polysaccharide monooxygenase Cbp21, pH 6.1, 37°C); 11.1 s-1 for beta-chitin (presence of lytic polysaccharide monooxygenase Cbp21, pH 8.0, 37°C); 13.9 s-1 for beta-chitin (presence of lytic polysaccharide monooxygenase Cbp21, pH 8.0, 37°C)
Function: physiological function (in presence of lytic polysaccharide monooxygenase Cbp21, the apparent kcat values of chitinases ChiA and ChiB increase 6-9fold, while there is no effect on chitinase ChiC)
Cloning: expression in Escherichia coli
Names used: ChiA; ChiB

Nakagawa, Y.S.; Eijsink, V.G.; Totani, K.; Vaaje-Kolstad, G. Conversion of alpha-chitin substrates with varying particle size and crystallinity reveals substrate preferences of the chitinases and lytic polysaccharide monooxygenase of Serratia marcescens (2013), J. Agric. Food Chem., 61, 11061-11066.
Organisms: Serratia marcescens
Protein: chiA (P07254), chiB (Q54276)
Substrates and products: chitodecaose + H2O -> ? (best substrate); chitopentaose + H2O -> ?; chitopentaose + H2O -> ? (best substrate)
Function: physiological function (presence of CBP21 increases solubilization of chitin substrates with high degrees of crystallinity when combined with each of the three chitinases ChiA, ChiB, or ChiC, but this synergy is reduced upon decline in crystallinity); physiological function (presence of CBP21 increases solubilization of chitin substrates with high degrees of crystallinity when combined with each of the three chitinases ChiA, ChiB, or ChiC, but this synergy is reduced upon decline in crystallinity. Isoform ChiA shows lowest effects)
Names used: ChiA; ChiB

Li, A.N.; Yu, K.; Liu, H.Q.; Zhang, J.; Li, H.; Li, D.C. Two novel thermostable chitinase genes from thermophilic fungi cloning, expression and characterization (2010), Biores. Technol., 101, 5546-5551 .
Organisms: Thermoascus aurantiacus var. levisporus, Thermochaetoides thermophila
Protein: chit1 (Q06AK1) [Thermoascus aurantiacus var. levisporus]; B3GGC7 [Thermochaetoides thermophila]
Substrates and products: chitosan + H2O -> ? [Thermochaetoides thermophila, Thermoascus aurantiacus var. levisporus]; colloidal chitin + H2O -> N,N'-diacetylchitobiose + ? [Thermochaetoides thermophila, Thermoascus aurantiacus var. levisporus]; no substrate: 4-nitrophenyl-N-acetyl-D-glucosamine [Thermochaetoides thermophila, Thermoascus aurantiacus var. levisporus]; powdery chitin + H2O -> N,N'-diacetylchitobiose [Thermochaetoides thermophila, Thermoascus aurantiacus var. levisporus]
Specific activity: 1.1 µmol/min/mg (substrate chitosan, pH 8.0, 50°C) [Thermochaetoides thermophila]; 1.9 µmol/min/mg (substrate powdery chitin, pH 8.0, 50°C) [Thermochaetoides thermophila]; 3.1 µmol/min/mg (substrate chitosan, pH 8.0, 50°C) [Thermoascus aurantiacus var. levisporus]; 4 µmol/min/mg (substrate powdery chitin, pH 8.0, 50°C) [Thermoascus aurantiacus var. levisporus]; 6.1 µmol/min/mg (substrate colloidal chitin, pH 8.0, 50°C) [Thermochaetoides thermophila]; 26.2 µmol/min/mg (substrate colloidal chitin, pH 8.0, 50°C) [Thermoascus aurantiacus var. levisporus]
Subunits: x * 47300, SDS-PAGE, x * 45100, calculated [Thermochaetoides thermophila]; x * 48400, SDS-PAGE, x * 43800, calculated [Thermoascus aurantiacus var. levisporus]
pH optimum: 5.5 [Thermochaetoides thermophila]; 8 [Thermoascus aurantiacus var. levisporus]
Temperature optimum: 50 °C [Thermoascus aurantiacus var. levisporus]; 60 °C [Thermochaetoides thermophila]
Thermal stability: 50 °C (1 h, 95% residual activity) [Thermoascus aurantiacus var. levisporus]; 60 °C (1 h, 97% residual activity) [Thermochaetoides thermophila]
Cloning: expression in Pichia pastoris [Thermochaetoides thermophila, Thermoascus aurantiacus var. levisporus]
Names used: CHIT1 [Thermochaetoides thermophila, Thermoascus aurantiacus var. levisporus]

Dua, A.; Joshi, S.; Satyanarayana, T. Recombinant exochitinase of the thermophilic mould Myceliophthora thermophila BJA Characteristics and utility in generating N-acetyl glucosamine and in biocontrol of phytopathogenic fungi (2017), Biotechnol. Prog., 33, 70-80 .
Organisms: Thermothelomyces thermophilus, Thermothelomyces thermophilus BJA
Substrates and products: colloidal chitin + H2O -> N-acetyl-D-glucosamine + ? [Thermothelomyces thermophilus, Thermothelomyces thermophilus BJA]
Inhibitors (-): 1-ethyl-3-(3-dimethylaminopropyl)carbodiimide (5 mM, 7% residual activity) [Thermothelomyces thermophilus]; Ag+ (5 mM, 66% residual activity) [Thermothelomyces thermophilus]; Cd2+ (5 mM, 69% residual activity) [Thermothelomyces thermophilus]; Hg2+ (5 mM, 60% residual activity) [Thermothelomyces thermophilus]; iodoacetamide (5 mM, 51% residual activity) [Thermothelomyces thermophilus]; Ni2+ (5 mM, 72% residual activity) [Thermothelomyces thermophilus]; Tween-80 (10%, 49% residual activity) [Thermothelomyces thermophilus]
KM: for colloidal chitin (Km value 4.6 mg/ml, pH 5, 55°C) [Thermothelomyces thermophilus]
kcat/KM: for colloidal chitin (Km value 4.6 mg/ml, pH 5, 55°C) [Thermothelomyces thermophilus]
Function: physiological function (enzyme inhibits the growth of phytopathogenic fungi like Fusarium oxysporum and Curvularia lunata) [Thermothelomyces thermophilus]
Subunits: monomer (1 * 48000, SDS-PAGE) [Thermothelomyces thermophilus]
pH optimum: 5 [Thermothelomyces thermophilus]
Temperature optimum: 55 °C [Thermothelomyces thermophilus]
pH stability: 4 (3 h, 84% residual activity) [Thermothelomyces thermophilus]
Thermal stability: 65 °C (half-life 113 min) [Thermothelomyces thermophilus]; 75 °C (half-life 48 min) [Thermothelomyces thermophilus]
Organic solvents: Acetone (10%, 83% residual activity) [Thermothelomyces thermophilus]; benzene (10%, 70% residual activity) [Thermothelomyces thermophilus]; Ethanol (10%, 81% residual activity) [Thermothelomyces thermophilus]; Glycerol (10%, 84% residual activity) [Thermothelomyces thermophilus]; hexane (10%, 70% residual activity) [Thermothelomyces thermophilus]; isobutanol (10%, 83% residual activity) [Thermothelomyces thermophilus]; toluene (10%, 76% residual activity) [Thermothelomyces thermophilus]
Cloning: expression in Pichia pastoris [Thermothelomyces thermophilus]
Names used: Chit [Thermothelomyces thermophilus]

Yang, S.; Fu, X.; Yan, Q.; Jiang, Z.; Wang, J. Biochemical characterization of a novel acidic exochitinase from Rhizomucor miehei with antifungal activity (2016), J. Agric. Food Chem., 64, 461-469 .
Organisms: Rhizomucor miehei
Protein: A0A286JZ72
Substrates and products: colloidal chitin + H2O -> N,N'-diacetylchitobiose + ?; glycol chitin + H2O -> ?; N,N',N''-triacetylchitotriose + 2 H2O -> 3 beta-N-acetyl-D-glucosamine
Metals and ions: Ca2+ (1 mM, 165% of initial activity); Ni2+ (1 mM, 130% of initial activity)
Inhibitors (-): Ag+ (1 mM, 66% of initial activity); Co2+ (1 mM, 80% of initial activity); Cu2+ (1 mM, 76% of initial activity); Hg2+ (1 mM, 34% of initial activity); Mg2+ (1 mM, 86% of initial activity); Mn2+ (1 mM, 74% of initial activity); Sn2+ (1 mM, 54% of initial activity); Zn2+ (1 mM, 85% of initial activity)
KM: for glycol chitin (Km value 1.55 mg/mlpH 4.5, 50°C); for colloidal chitin (Km value 4.02 mg/ml, pH 4.5, 50°C)
kcat: 0.009 s-1 for colloidal chitin (pH 4.5, 50°C); 0.016 s-1 for glycol chitin (pH 4.5, 50°C)
kcat/KM: for colloidal chitin (kcat/Km value 0.002 ml/mg/s, pH 4.5, 50°C); for glycol chitin (kcat/Km value 0.010 ml/mg/s, pH 4.5, 50°C)
Specific activity: 2.7 µmol/min/mg (substrate tri-N-acetyl-chitotriose, pH 4.5, 50°C); 11.9 µmol/min/mg (substrate colloidal chitin, pH 4.5, 50°C); 18.1 µmol/min/mg (substrate glycol chitin, pH 4.5, 50°C)
Localisation: soluble
Subunits: monomer (1 * 44600, SDS-PAGE, 1 * 44709, calculated)
Molecular weight: 44700 Da (gel filtration)
pH optimum: 4.5
Temperature optimum: 50 °C
pI: 5.3 (calculated)
pH stability: 4.5-9
Thermal stability: 45 °C (half-life 1209 min); 50 °C (half-life 324 min); 55 °C (half-life 62 min); 60 °C (half-life 38 min)
Cloning: expression in Escherichia coli
Names used: Chi44

Liu, T.; Zhu, W.; Wang, J.; Zhou, Y.; Duan, Y.; Qu, M.; Yang, Q. The deduced role of a chitinase containing two nonsynergistic catalytic domains (2018), Acta Crystallogr. Sect. D, 74, 30-40 .
Organisms: Ostrinia furnacalis
Protein: U5LUV7
Natural substrates and products: single-chained chitin + H2O -> ?
Substrates and products: ethylene glycol chitin + H2O -> ?; hexa-N-acetyl-chitohexaose + H2O -> 2 tri-N-acetyl-chitotriose (highest activity); the enzyme is inactive towards tri-N-acetyl-chitotriose and insoluble chitin substrates like alpha-chitin, beta-chitin, and colloidal chitin; penta-N-acetylchitopentaose + H2O -> ?; tetra-N-acetyl-chitotetraose + H2O -> ?
Source tissue: cuticle
Variants: E217L (domain GH18A active site mutant); E647L (domain GH18B active site mutant)
Crystal structure: hanging drop vapor diffusion method, using 200 mM ammonium sulfate, 100 mM bis-Tris pH 6.5, 20% (w/v) PEG 3350 for domain GH18A, and 200 mM trisodium citrate dihydrate pH 8.1, 20% (w/v) PEG 3350 for domain GH18B
Cloning: expressed in Pichia pastoris GS115 cells
Purification: HisTrap column chromatography and Resource S column chromatography
Names used: ChtIII; group III chitinase

Honda, S.; Wakita, S.; Sugahara, Y.; Kawakita, M.; Oyama, F.; Sakaguchi, M. Characterization of two Listeria innocua chitinases of different sizes that were expressed in Escherichia coli (2016), Appl. Microbiol. Biotechnol., 100, 8031-8041 .
Organisms: Listeria innocua, Listeria innocua ATCC 33090
Protein: lin0153 (A0A146FAY1), lin1996 (A0A146FAZ1) [Listeria innocua, Listeria innocua ATCC 33090]
Natural substrates and products: chitin + H2O -> ? [Listeria innocua, Listeria innocua ATCC 33090]
Substrates and products: 4-nitrophenyl N,N'-diacetyl-beta-D-chitobioside + H2O -> 4-nitrophenol + N,N'-diacetyl-beta-D-chitobiose [Listeria innocua, Listeria innocua ATCC 33090]; 4-nitrophenyl N,N'-diacetyl-beta-D-chitobioside + H2O -> 4-nitrophenol + beta-D-N,N'-diacetylchitobiose [Listeria innocua, Listeria innocua ATCC 33090]; beta-D-N,N',N'',N''', N''''-pentacetylchitopentaose + H2O -> beta-D-N,N'-diacetylchitobiose + beta-D-N,N',N''-triacetylchitotriose [Listeria innocua, Listeria innocua ATCC 33090]; beta-D-N,N',N'',N''',N'''',N'''''-hexacetylchitohexaose + H2O -> beta-D-N,N'-diacetylchitobiose + beta-D-N,N',N''-triacetylchitotriose + beta-D-N,N',N'',N'''-tetracetylchitotetraose [Listeria innocua, Listeria innocua ATCC 33090]; colloidal chitin + H2O -> beta-D-N,N'-diacetylchitobiose + N-acetyl-beta-D-glucosamine [Listeria innocua, Listeria innocua ATCC 33090]; colloidal chitin + H2O -> N,N'-diacetyl-beta-D-chitobiose + N,N',N'',N'''-tetraacetyl-beta-D-chitotetraose + N-acetyl-beta-D-glucosamine [Listeria innocua, Listeria innocua ATCC 33090]; isoform Chi35 is practically inert to N,N',N''-triacetyl-beta-D-chitotriose [Listeria innocua, Listeria innocua ATCC 33090]; N,N',N'',N''',N'''',N'''''-hexaacetyl-beta-D-chitohexaose + H2O -> N,N'-diacetyl-beta-D-chitobiose + N,N',N''-triacetyl-beta-D-chitotriose + N,N',N'',N'''-tetraacetyl-beta-D-chitotetraose [Listeria innocua, Listeria innocua ATCC 33090]; N,N',N'',N''',N''''-pentaacetyl-beta-D-chitopentaose + H2O -> N,N'-diacetyl-beta-D-chitobiose + N,N',N''-triacetyl-beta-D-chitotriose [Listeria innocua]; tri-N-acetyl-chitotriose + H2O -> beta-D-N,N'-diacetylchitobiose + N-acetyl-beta-D-glucosamine (substrate for isoform Chi78) [Listeria innocua]
KM: 0.127 mM for 4-nitrophenyl N,N'-diacetyl-beta-D-chitobioside (isoform Chi78, at pH 6.0 and 50°C) [Listeria innocua]; 0.885 mM for 4-nitrophenyl N,N'-diacetyl-beta-D-chitobioside (isoform Chi35, at pH 5.0 and 50°C) [Listeria innocua]
kcat: 10.4 s-1 for 4-nitrophenyl N,N'-diacetyl-beta-D-chitobioside (isoform Chi78, at pH 6.0 and 50°C) [Listeria innocua]; 51.1 s-1 for 4-nitrophenyl N,N'-diacetyl-beta-D-chitobioside (isoform Chi35, at pH 5.0 and 50°C) [Listeria innocua]
kcat/KM: 60 mM-1 s-1 for 4-nitrophenyl N,N'-diacetyl-beta-D-chitobioside (isoform Chi35, at pH 5.0 and 50°C) [Listeria innocua]; 80 mM-1 s-1 for 4-nitrophenyl N,N'-diacetyl-beta-D-chitobioside (isoform Chi78, at pH 6.0 and 50°C) [Listeria innocua]
Subunits: x * 38000, isoform Chi35, SDS-PAGE [Listeria innocua]; x * 82000, isoform Chi78, SDS-PAGE [Listeria innocua]
pH optimum: 5 [Listeria innocua]; 6 [Listeria innocua]
Temperature optimum: 50 °C [Listeria innocua]
pH stability: 3.5 (isoform Chi35 retains full activity at pH 3.5 for 24 h) [Listeria innocua]; 3.5 (the activity of isoform Chi78 is decreased to approximately 20% in 24 h at pH 3.5 at 4 °C) [Listeria innocua]
Thermal stability: 40-60 °C (the enzyme activity is retained for 60 min at temperatures up to 40°C. Isoform Chi35 has a melting temperature of 60.8°C) [Listeria innocua]; 40-60 °C (the enzyme activity is retained for 60 min at temperatures up to 40°C. Isoform Chi78 is almost completely inactivated in 60 min at 60°C and shows a melting temperature of 51.5°C) [Listeria innocua]
Cloning: expressed in Escherichia coli BL21(DE3) cells [Listeria innocua]
Purification: Ni Sepharose column chromatography [Listeria innocua]
Names used: Chi35 (isoform) [Listeria innocua]; Chi78 (isoform) [Listeria innocua]

Gaber, Y.; Mekasha, S.; Vaaje-Kolstad, G.; Eijsink, V.G.H.; Fraaije, M.W. Characterization of a chitinase from the cellulolytic actinomycete Thermobifida fusca (2016), Biochim. Biophys. Acta, 1864, 1253-1259 .
Organisms: Thermobifida fusca
Substrates and products: alpha-chitin + H2O -> N,N',N''-triacetyl-beta-D-chitotriose + N,N'-diacetyl-beta-D-chitobiose; beta-chitin + H2O -> ?; chitohexaose + H2O -> chitobiose + chitotetraose + chitotriose; activity towards colloidal chitin and acetylated chitosan is minimal. The enzyme does not use N,N',N''-triacetyl-beta-D-chitotriose and RNase B as substrates; N,N',N'',N''',N'''',N'''''-hexaacetyl-beta-D-chitohexaose + H2O -> N,N',N''-triacetyl-beta-D-chitotriose + N,N'-diacetyl-beta-D-chitobiose + N,N',N'',N'''-tetraacetyl-beta-D-chitotetraose; N,N',N'',N''',N''''-pentaacetyl-beta-D-chitopentaose + H2O -> N,N',N''-triacetyl-beta-D-chitotriose + N,N'-diacetyl-beta-D-chitobiose; N,N',N'',N'''-tetraacetyl-beta-D-chitotetraose + H2O -> 2 N,N'-diacetyl-beta-D-chitobiose
Inhibitors (-): colloidal chitin (substrate inhibition)
pH optimum: 6.5-7
pH range: 6-7.8 (the enzyme displays more than 50% of maximum activity in the pH range of 6.0 to 7.8)
Temperature optimum: 40-45 °C (at pH 6.5. At temperatures above 50 °C activity becomes drastically reduced)
Thermal stability: 57.5 °C (melting temperature)
Cloning: expressed in Escherichia coli BL21(DE3) CodonPlus cells
Purification: HisTrap column chromatography and Superdex 75 gel filtration
Names used: Chi18A; GH18 chitinase

Yan, Q.; Fong, S.S. Cloning and characterization of a chitinase from Thermobifida fusca reveals Tfu_0580 as a thermostable and acidic endochitinase (2018), Biotechnol. Rep., 19, e00274 .
Organisms: Thermobifida fusca, Thermobifida fusca ATCC BAA-629
Protein: Q47SE9 [Thermobifida fusca, Thermobifida fusca ATCC BAA-629]
Substrates and products: 4-nitrophenyl beta-D-N,N',N''-triacetylchitotrioside + H2O -> ? (highest activity) [Thermobifida fusca, Thermobifida fusca ATCC BAA-629]; 4-nitrophenyl N,N'-diacetyl-beta-D-chitobioside + H2O -> ? [Thermobifida fusca, Thermobifida fusca ATCC BAA-629]; colloidal chitin + H2O -> ? (low activity) [Thermobifida fusca, Thermobifida fusca ATCC BAA-629]; the enzyme shows no activity with 4-nitrophenyl N-acetyl-beta-D-glucosaminide [Thermobifida fusca, Thermobifida fusca ATCC BAA-629]
Metals and ions: Ca2+ (125% activity at 1 mM) [Thermobifida fusca]; Mn2+ (119% activity at 1 mM) [Thermobifida fusca]; not influenced by K+, Na+, Mg2+, and Zn2+ [Thermobifida fusca]
Subunits: x * 44900, SDS-PAGE [Thermobifida fusca]
pH optimum: 6 [Thermobifida fusca]
pH range: 4.8-7.5 (the enzyme tends to be active under an acidic condition, which remain more than 60% highest activity between pH 4.8 and 7.5. When pH is at 8.0, the enzyme activity drops to 40% of its highest activity) [Thermobifida fusca]
Temperature optimum: 30 °C [Thermobifida fusca]
Temperature range: 20-65 °C (the enzyme retains more than 80% activity between 20 and 55°C, while the chitinase activity drops to less than 40% when temperature is above 65°C) [Thermobifida fusca]
pI: 5.8 (calculated from amino acid sequence) [Thermobifida fusca]
Cloning: expressed in Escherichia coli [Thermobifida fusca]
Purification: nickel-charged his-affinity gel chromatography [Thermobifida fusca]
Names used: endochitinase [Thermobifida fusca]; Tfu_0580 [Thermobifida fusca]

Mohamed, S.; Bouacem, K.; Mechri, S.; Addou, N.A.; Laribi-Habchi, H.; Fardeau, M.L.; Jaouadi, B.; Bouanane-Darenfed, A.; Hacene, H. Purification and biochemical characterization of a novel acido-halotolerant and thermostable endochitinase from Melghiribacillus thermohalophilus strain Nari2AT (2019), Carbohydr. Res., 473, 46-56 .
Organisms: Melghiribacillus thermohalophilus, Melghiribacillus thermohalophilus Nari2AT
Substrates and products: 4-nitrophenyl beta-D- N,N',N'',N''',N''''-pentaacetylchitopentaoside + H2O -> 4-nitrophenyl beta-D-N,N',N'',N'''-tetraacetylchitotetraoside + 4-nitrophenyl beta-D-N,N',N''-triacetylchitotrioside + 4-nitrophenyl beta-D-N,N'-diacetylchitobioside + 4-nitrophenyl N-acetylglucosaminide (535% activity compared to colloidal chitin) [Melghiribacillus thermohalophilus]; 4-nitrophenyl beta-D-N,N',N'',N'''-tetraacetylchitotetraoside + H2O -> 4-nitrophenyl beta-D-N,N'-diacetylchitobioside (198% activity compared to colloidal chitin) [Melghiribacillus thermohalophilus]; 4-nitrophenyl beta-D-N,N',N''-triacetylchitotrioside + H2O -> ? (150% activity compared to colloidal chitin) [Melghiribacillus thermohalophilus]; beta-D-N,N',N''-triacetylchitotriose + H2O -> ? (86% activity compared to colloidal chitin) [Melghiribacillus thermohalophilus]; chitin azure + H2O -> ? (97% activity compared to colloidal chitin) [Melghiribacillus thermohalophilus, Melghiribacillus thermohalophilus Nari2AT]; chitooligosaccharide + H2O -> ? (77% activity compared to colloidal chitin) [Melghiribacillus thermohalophilus]; colloidal chitin + H2O -> N-acetyl-beta-D-glucosamine + ? (100% activity) [Melghiribacillus thermohalophilus]; glycol chitin + H2O -> ? (92% activity compared to colloidal chitin) [Melghiribacillus thermohalophilus, Melghiribacillus thermohalophilus Nari2AT]; glycol chitosan + H2O -> ? (88% activity compared to colloidal chitin) [Melghiribacillus thermohalophilus, Melghiribacillus thermohalophilus Nari2AT]; the enzyme does not hydrolyze 4-nitrophenyl beta-D-N,N'-diacetylchitobioside, 4-nitrophenyl N-acetyl-beta-D-glucosaminide, beta-D-N,N'-diacetylchitobiose, amylose, and laminarin [Melghiribacillus thermohalophilus, Melghiribacillus thermohalophilus Nari2AT]; xylan + H2O -> ? (40% activity compared to colloidal chitin) [Melghiribacillus thermohalophilus, Melghiribacillus thermohalophilus Nari2AT]
Metals and ions: Ca2+ (280% activity at 2 mM) [Melghiribacillus thermohalophilus]; Mg2+ (175% activity at 2 mM) [Melghiribacillus thermohalophilus]; Mn2+ (127% activity at 2 mM) [Melghiribacillus thermohalophilus]; not influenced by Co2+ [Melghiribacillus thermohalophilus]
Activators (+): 1-ethyl-3-(3-dimethylaminopropyl)carbodiimide (110% activity at 2 mM) [Melghiribacillus thermohalophilus]; chloroform (about 160% activity at 25%(v/v)) [Melghiribacillus thermohalophilus]; Cyclohexane (about 148% activity at 25%(v/v)) [Melghiribacillus thermohalophilus]; dimethylformamide (about % activity at 25%(v/v)) [Melghiribacillus thermohalophilus]; DMF (about % activity at 25%(v/v)) [Melghiribacillus thermohalophilus]; DMSO (about 160% activity at 25%(v/v)) [Melghiribacillus thermohalophilus]; Isopropanol (about 150% activity at 25%(v/v)) [Melghiribacillus thermohalophilus]; n-decane (about 110% activity at 25%(v/v)) [Melghiribacillus thermohalophilus]; n-hexane (about 130% activity at 25%(v/v)) [Melghiribacillus thermohalophilus]; NaCl (maximum activity at 4 M) [Melghiribacillus thermohalophilus]
Inhibitors (-): 2-mercaptoethanol (20% residual activity at 10 mM) [Melghiribacillus thermohalophilus]; 5,5'-dithio-bis(2-nitrobenzoic acid) (2% residual activity at 10 mM) [Melghiribacillus thermohalophilus]; acetonitrile (complete inhibition at 25%(v/v)) [Melghiribacillus thermohalophilus]; Ag+ (10% residual activity at 10 mM) [Melghiribacillus thermohalophilus]; Al3+ (73% residual activity at 10 mM) [Melghiribacillus thermohalophilus]; Ba2+ (96% residual activity at 10 mM) [Melghiribacillus thermohalophilus]; Cd2+ (complete inhibition at 2 mM) [Melghiribacillus thermohalophilus]; Cu2+ (51% residual activity at 10 mM) [Melghiribacillus thermohalophilus]; dithiothreitol (8% residual activity at 10 mM) [Melghiribacillus thermohalophilus]; ethyl acetate (complete inhibition at 25%(v/v)) [Melghiribacillus thermohalophilus]; Fe2+ (32% residual activity at 10 mM) [Melghiribacillus thermohalophilus]; Hg2+ (complete inhibition at 2 mM) [Melghiribacillus thermohalophilus]; isooctane (about 90% residual activity at 25%(v/v)) [Melghiribacillus thermohalophilus]; not inhibited by 2,4,6-trinitrobenzenesulfonic acid, phenylmethylsulfonyl fluoride, diethyldicarbonate, and N-bromosuccinimide [Melghiribacillus thermohalophilus]; N-Acetylimidazole (94% residual activity at 2 mM) [Melghiribacillus thermohalophilus]; N-ethylmaleimide (complete inhibition at 2 mM) [Melghiribacillus thermohalophilus]; n-heptane (about 80% residual activity at 25%(v/v)) [Melghiribacillus thermohalophilus]; n-hexadecane (about 70% residual activity at 25%(v/v)) [Melghiribacillus thermohalophilus]; Ni2+ (complete inhibition at 2 mM) [Melghiribacillus thermohalophilus]; p-chloromercuribenzoic acid (complete inhibition at 2 mM) [Melghiribacillus thermohalophilus]; Toluene (about 80% residual activity at 25%(v/v)) [Melghiribacillus thermohalophilus]; Zn2+ (56% residual activity at 10 mM) [Melghiribacillus thermohalophilus]
Subunits: monomer (1 * 45000, SDS-PAGE) [Melghiribacillus thermohalophilus]; monomer (1 * 45201, calculated from amino acid sequence) [Melghiribacillus thermohalophilus]
pH optimum: 3.5 [Melghiribacillus thermohalophilus]
Temperature optimum: 90 °C [Melghiribacillus thermohalophilus]
pH stability: 2-6 (the half-life times of the enzyme at pH 2.0, 3.0, 4.0, 5.0, and 6.0 are 18, 14, 10, 6, and 2 h, respectively) [Melghiribacillus thermohalophilus]
Stability: 4 M NaCl. Beyond 4M NaCl, chitinase activity decreases progressively and retains 30% of its relative activity at 10 M NaCl [Melghiribacillus thermohalophilus]; more than 30% of residual activities are obtained at the range of 0.5-10 M NaCl with optimal activity reached at [Melghiribacillus thermohalophilus]
Purification: UNO S-1 column chromatography and Zorbax PSM 300 HPSEC column chromatography [Melghiribacillus thermohalophilus]
Names used: ChiA-Mt45 [Melghiribacillus thermohalophilus]